Reaction: tRNA(Val) + L-valine + ATP = diphosphate + AMP + L-Valyl-tRNA(Val)
Not balanced or not checked.
Compounds:
- tRNA(Val) (MNXM1091282; rheaG:9672)
- L-valine (MNXM199; chebi:57762), C5H11NO2, charge 0, SMILES CC(C)[C@H]([NH3+])C(=O)[O-]
- ATP (MNXM3; chebi:30616), C10H12N5O13P3, charge -4, SMILES NC1=NC=NC2=C1N=CN2[C@@H]1O[C@H](COP(=O)([O-])OP(=O)([O-])OP(=O)([O-])[O-])[C@@H](O)[C@H]1O
- diphosphate (MNXM11; chebi:33019), HO7P2, charge -3, SMILES [H]OP(=O)([O-])OP(=O)([O-])[O-]
- AMP (MNXM728294; chebi:456215), C10H12N5O7P, charge -2, SMILES NC1=NC=NC2=C1N=CN2[C@@H]1O[C@H](COP(=O)([O-])[O-])[C@@H](O)[C@H]1O
- L-Valyl-tRNA(Val) (MNXM741266; biggM:valtrna), C15H22N6O4*, charge 1, SMILES [*]CC1OC(N2C=NC3=C2N=CN=C3N)C(OC(=O)C([NH3+])C(C)C)C1O

The same reaction in each source database:
- Rhea: tRNA(Val) + L-valine + ATP = L-valyl-tRNA(Val) + AMP + diphosphate

Names: valine--tRNA ligase
EC numbers: 6.1.1.9 (valine--tRNA ligase)
Source identifiers: Rhea 10704
MetaNetX MNXR165425
